12-methyltridecanoyl-CoA + 2 malonyl-CoA + 2 H(+) = 4-hydroxy-6-(11-methyldodecyl)-pyran-2-one + 2 CO2 + 3 CoA
Rhea reaction RHEA:45888

Left side:
- 12-methyltridecanoyl-CoA [isomyristoyl-CoA(4−)]: CHEBI:84195; formula C35H58N7O17P3S, charge -4; SMILES CC(C)CCCCCCCCCCC(=O)SCCNC(=O)CCNC(=O)[C@H](O)C(C)(C)COP(=O)([O-])OP(=O)([O-])OC[C@H]1O[C@@H](n2cnc3c(N)ncnc32)[C@H](O)[C@@H]1OP(=O)([O-])[O-]
- 2 x malonyl-CoA [malonyl-CoA(5−)]: CHEBI:57384; formula C24H33N7O19P3S, charge -5; SMILES CC(C)(COP(=O)([O-])OP(=O)([O-])OC[C@H]1O[C@@H](n2cnc3c(N)ncnc32)[C@H](O)[C@@H]1OP(=O)([O-])[O-])[C@@H](O)C(=O)NCCC(=O)NCCSC(=O)CC(=O)[O-]
- 2 x H(+) [hydron]: CHEBI:15378; formula H, charge 1; SMILES [H+]
Right side:
- 4-hydroxy-6-(11-methyldodecyl)-pyran-2-one: CHEBI:85485; formula C18H30O3, charge 0; SMILES CC(C)CCCCCCCCCCc1cc(O)cc(=O)o1
- 2 x CO2 [carbon dioxide]: CHEBI:16526; formula CO2, charge 0; SMILES O=C=O
- 3 x CoA [coenzyme A(4−)]: CHEBI:57287; formula C21H32N7O16P3S, charge -4; SMILES CC(C)(COP(=O)([O-])OP(=O)([O-])OC[C@H]1O[C@@H](n2cnc3c(N)ncnc32)[C@H](O)[C@@H]1OP(=O)([O-])[O-])[C@@H](O)C(=O)NCCC(=O)NCCS
Reaction SMILES (left to right): CC(C)CCCCCCCCCCC(=O)SCCNC(=O)CCNC(=O)[C@H](O)C(C)(C)COP(=O)([O-])OP(=O)([O-])OC[C@H]1O[C@@H](N2C=NC3=C2N=CN=C3N)[C@H](O)[C@@H]1OP(=O)([O-])[O-].CC(C)(COP(=O)([O-])OP(=O)([O-])OC[C@H]1O[C@@H](N2C=NC3=C2N=CN=C3N)[C@H](O)[C@@H]1OP(=O)([O-])[O-])[C@@H](O)C(=O)NCCC(=O)NCCSC(=O)CC(=O)[O-].CC(C)(COP(=O)([O-])OP(=O)([O-])OC[C@H]1O[C@@H](N2C=NC3=C2N=CN=C3N)[C@H](O)[C@@H]1OP(=O)([O-])[O-])[C@@H](O)C(=O)NCCC(=O)NCCSC(=O)CC(=O)[O-].[H+].[H+]>>CC(C)CCCCCCCCCCC1=CC(O)=CC(=O)O1.O=C=O.O=C=O.CC(C)(COP(=O)([O-])OP(=O)([O-])OC[C@H]1O[C@@H](N2C=NC3=C2N=CN=C3N)[C@H](O)[C@@H]1OP(=O)([O-])[O-])[C@@H](O)C(=O)NCCC(=O)NCCS.CC(C)(COP(=O)([O-])OP(=O)([O-])OC[C@H]1O[C@@H](N2C=NC3=C2N=CN=C3N)[C@H](O)[C@@H]1OP(=O)([O-])[O-])[C@@H](O)C(=O)NCCC(=O)NCCS.CC(C)(COP(=O)([O-])OP(=O)([O-])OC[C@H]1O[C@@H](N2C=NC3=C2N=CN=C3N)[C@H](O)[C@@H]1OP(=O)([O-])[O-])[C@@H](O)C(=O)NCCC(=O)NCCS
Status: approved, chemically balanced.

Enzymes curated in Swiss-Prot (1 proteins, 1 organisms):
- Mycobacterium tuberculosis (strain ATCC 25618 / H37Rv): pks18, Alpha-pyrone synthesis polyketide synthase-like Pks18 (P9WPF1; physiological direction left-to-right; experimental; PMID:15984864)

Literature: PMID:15984864
